Category: pdgfr
Organism: Homo sapiens
Source: Surfaceome, functional category of intercellular communication
Parent category: receptor

Members (5):
1. CSF1R, FLT3, KIT, PDGFRA, PDGFRB